EPO gain-of-function mutation
KEGG variant 2056v1, Homo sapiens
Type: Gain of function
Gene: EPO  erythropoietin precursor

Variations
  mutations; OmimVar: 133170

Networks
  JAK-STAT signaling (nt06518)
  Efferocytosis (nt06535)
  HIF signaling (nt06542)

Diseases
  Congenital polycythemia (H00236)
  Microvascular complications of diabetes (H02559)

References
  Zmajkovic J et al. A Gain-of-Function Mutation in EPO in Familial Erythrocytosis. N Engl J Med 378:924-930 (2018) PMID:29514032
